Left side:
- an N(4)-{alpha-Neu5Ac-(2->6)-beta-D-Gal-(1->4)-beta-D-GlcNAc-(1->2)-alpha-D-Man-(1->3)-[beta-D-Gal-(1->4)-beta-D-GlcNAc-(1->2)-alpha-D-Man-(1->6)]-beta-D-Man-(1->4)-beta-D-GlcNAc-(1->4)-[alpha-L-Fuc-(1->6)]-beta-D-GlcNAc}-L-asparaginyl-[protein]: GENERIC:20251; reactive part an N(4)-{alpha-Neu5Ac-(2->6)-beta-D-Gal-(1->4)-beta-D-GlcNAc-(1->2)-alpha-D-Man-(1->3)-[beta-D-Gal-(1->4)-beta-D-GlcNAc-(1->2)-alpha-D-Man-(1->6)]-beta-D-Man-(1->4)-beta-D-GlcNAc-(1->4)-[alpha-L-Fuc-(1->6)]-beta-D-GlcNAc}-L-Asn residue (CHEBI:233513)
- CMP-N-acetyl-beta-neuraminate [CMP-N-acetyl-β-neuraminate(2−)]: CHEBI:57812; formula C20H29N4O16P, charge -2; SMILES CC(=O)N[C@H]1[C@H]([C@H](O)[C@H](O)CO)O[C@](OP(=O)([O-])OC[C@H]2O[C@@H](n3ccc(N)nc3=O)[C@H](O)[C@@H]2O)(C(=O)[O-])C[C@@H]1O
Right side:
- an N(4)-{alpha-Neu5Ac-(2->6)-beta-D-Gal-(1->4)-beta-D-GlcNAc-(1->2)-alpha-D-Man-(1->3)-[alpha-Neu5Ac-(2->6)-beta-D-Gal-(1->4)-beta-D-GlcNAc-(1->2)-alpha-D-Man-(1->6)]-beta-D-Man-(1->4)-beta-D-GlcNAc-(1->4)-[alpha-L-Fuc-(1->6)]-beta-D-GlcNAc}-L-asparaginyl-[protein]: GENERIC:20252; reactive part an N(4)-{alpha-Neu5Ac-(2->6)-beta-D-Gal-(1->4)-beta-D-GlcNAc-(1->2)-alpha-D-Man-(1->3)-[alpha-Neu5Ac-(2->6)-beta-D-Gal-(1->4)-beta-D-GlcNAc-(1->2)-alpha-D-Man-(1->6)]-beta-D-Man-(1->4)-beta-D-GlcNAc-(1->4)-[alpha-L-Fuc-(1->6)]-beta-D-GlcNAc}-L-Asn residue (CHEBI:233512)
- CMP [cytidine 5'-monophosphate(2−)]: CHEBI:60377; formula C9H12N3O8P, charge -2; SMILES Nc1ccn([C@@H]2O[C@H](COP(=O)([O-])[O-])[C@@H](O)[C@H]2O)c(=O)n1
- H(+) [hydron]: CHEBI:15378; formula H, charge 1; SMILES [H+]
Reaction SMILES (left to right): *N[C@@H](CC(=O)N[C@@H]1O[C@H](CO[C@]2([H])O[C@@H](C)[C@@H](O)[C@@H](O)[C@@H]2O)[C@@H](O[C@@H]2O[C@H](CO)[C@@H](O[C@@H]3O[C@H](CO[C@H]4O[C@H](CO)[C@@H](O)[C@H](O)[C@@H]4O[C@@H]4O[C@H](CO)[C@@H](O[C@@H]5O[C@H](CO)[C@H](O)[C@H](O)[C@H]5O)[C@H](O)[C@H]4NC(C)=O)[C@@H](O)[C@H](O[C@H]4O[C@H](CO)[C@@H](O)[C@H](O)[C@@H]4O[C@@H]4O[C@H](CO)[C@@H](O[C@@H]5O[C@H](CO[C@]6(C(=O)[O-])C[C@H](O)[C@@H](NC(C)=O)[C@]([H])([C@H](O)[C@H](O)CO)O6)[C@H](O)[C@H](O)[C@H]5O)[C@H](O)[C@H]4NC(C)=O)[C@@H]3O)[C@H](O)[C@H]2NC(C)=O)[C@H](O)[C@H]1NC(C)=O)C(*)=O.[H][C@@]1([C@H](O)[C@H](O)CO)O[C@](OP(=O)([O-])OC[C@H]2O[C@@H](N3C=CC(N)=NC3=O)[C@H](O)[C@@H]2O)(C(=O)[O-])C[C@H](O)[C@H]1NC(C)=O>>*N[C@@H](CC(=O)N[C@@H]1O[C@H](CO[C@]2([H])O[C@@H](C)[C@@H](O)[C@@H](O)[C@@H]2O)[C@@H](O[C@@H]2O[C@H](CO)[C@@H](O[C@@H]3O[C@H](CO[C@H]4O[C@H](CO)[C@@H](O)[C@H](O)[C@@H]4O[C@@H]4O[C@H](CO)[C@@H](O[C@@H]5O[C@H](CO[C@]6(C(=O)[O-])C[C@H](O)[C@@H](NC(C)=O)[C@]([H])([C@H](O)[C@H](O)CO)O6)[C@H](O)[C@H](O)[C@H]5O)[C@H](O)[C@H]4NC(C)=O)[C@@H](O)[C@H](O[C@H]4O[C@H](CO)[C@@H](O)[C@H](O)[C@@H]4O[C@@H]4O[C@H](CO)[C@@H](O[C@@H]5O[C@H](CO[C@]6(C(=O)[O-])C[C@H](O)[C@@H](NC(C)=O)[C@]([H])([C@H](O)[C@H](O)CO)O6)[C@H](O)[C@H](O)[C@H]5O)[C@H](O)[C@H]4NC(C)=O)[C@@H]3O)[C@H](O)[C@H]2NC(C)=O)[C@H](O)[C@H]1NC(C)=O)C(*)=O.NC1=NC(=O)N([C@@H]2O[C@H](COP(=O)([O-])[O-])[C@@H](O)[C@H]2O)C=C1.[H+]
Status: approved, chemically balanced.

Enzymes curated in Swiss-Prot (3 proteins, 3 organisms):
- Homo sapiens (Human): ST6GAL1, Beta-galactoside alpha-2,6-sialyltransferase 1 (P15907; physiological direction left-to-right; experimental; PMID:25733881, PMID:37632720)
- Mus musculus (Mouse): St6gal1, Beta-galactoside alpha-2,6-sialyltransferase 1 (Q64685; physiological direction left-to-right; by similarity)
- Rattus norvegicus (Rat): St6gal1, Beta-galactoside alpha-2,6-sialyltransferase 1 (P13721; physiological direction left-to-right; by similarity)

Literature: PMID:22574931, PMID:19772356

These participants make up RHEA:83931: an N(4)-{alpha-Neu5Ac-(2->6)-beta-D-Gal-(1->4)-beta-D-GlcNAc-(1->2)-alpha-D-Man-(1->3)-[beta-D-Gal-(1->4)-beta-D-GlcNAc-(1->2)-alpha-D-Man-(1->6)]-beta-D-Man-(1->4)-beta-D-GlcNAc-(1->4)-[alpha-L-Fuc-(1->6)]-beta-D-GlcNAc}-L-asparaginyl-[protein] + CMP-N-acetyl-beta-neuraminate = an N(4)-{alpha-Neu5Ac-(2->6)-beta-D-Gal-(1->4)-beta-D-GlcNAc-(1->2)-alpha-D-Man-(1->3)-[alpha-Neu5Ac-(2->6)-beta-D-Gal-(1->4)-beta-D-GlcNAc-(1->2)-alpha-D-Man-(1->6)]-beta-D-Man-(1->4)-beta-D-GlcNAc-(1->4)-[alpha-L-Fuc-(1->6)]-beta-D-GlcNAc}-L-asparaginyl-[protein] + CMP + H(+)
